MNXR134025: reaction in the MetaNetX namespace

Reaction: succinyl-CoA + D-isoleucine = N-Succinyl-D-isoleucine + CoA
Not balanced or not checked.
EC numbers: 2.3.1

The same reaction in each source database:
- SABIO-RK 9815: Succinyl-CoA + D-Isoleucine = Coenzyme A + N-Succinyl-D-isoleucine
